Intensity of the stimulus that induces DNA damage and the degree of activation of PARP1 determines the fate of a cell toward survival or death
PARP1 and Poly(ADP-ribosyl)ation Signaling during Autophagy in Response to Nutrient Deprivation. José Manuel Rodríguez-Vargas, et al. Oxid Med Cell Longev. 2019;2019:2641712. PMC6590576, F1

The intensity of the stimulus that induces DNA damage and the degree of activation of PARP1 determines the fate of a cell toward survival or death. Destination 1. When a slight damage occurs in DNA by endogenous or exogenous agents, PARP1 recognizes these damage points; PARylates itself, histones, and structural chromatin-related proteins; and finally promotes recruitment of DNA repair enzymes. If the DNA is repaired successfully, cells will survive. The effect on nuclear NAD+/ATP never leads to energy collapse. Destination 2. Multiple intense damage that despite the activity of PARP1 never will be repaired successfully. The cell enters in irreversible apoptosis, effector caspases 3 and 7 degrade PARP1 as the main competitor for the ATP, and the “eat-me” signal will appear on the cell surface. Destination 3. Excessive DNA damages, though not necessarily lethal, produce a phenomenon of overactivation of PARP1 and over-PARylation in nucleus. The energy consequences are lethal for cells, and the nuclear pool of NAD+/ATP will be seriously affected. Poly(ADP-ribose) glycohydrolases and ADP-ribose hydrolases mediate a rapid turnover and recycling of the bulk of PAR modification on nuclear PARylated proteins, autoPARylated PARPs, and free chains of ADP-ribose. The free monomers and little PAR chains are exported to cytosol to induce mitochondrial AIF translocation to nucleus. Finally, cell will die in a non-caspase-dependent process or PARthanatos. Overactivation of PARP1 consumes both NAD+ and ATP in nucleus triggering a high imbalance in the total pool of energy in the cells. This total energy collapse alters the functions of the main energy organelles such as mitochondria, ribosomes, or endosomes, favoring a total energy imbalance. At the same time, the presence of PAR chains and free ADP-ribose monomers in the cytosol modifies enzymes such as RIP1, triggering necroptosis. As an alternative to death by necroptosis, autophagy appears as an adaptive pathway to try to alleviate the energy crisis and prevent cell death arising. The nature of the stimulus and its durability will determine recycling of damage organelles, misfolded proteins, or lipid aggregates. PARylation could be considered a highly dynamic posttranslational modification of several proteins forming the autophagosome core or targeting intracellular components to be degraded. At the same time, cells are given an alternative source of energy until the damage is repaired or the stress situation ceases.
